Compound: gamma-Glutamyltyramine
KEGG compound C20926
Also called: gamma-L-Glutamyltyramine

Properties
* Formula: C13H18N2O4
* Exact mass: 266.1267
* Mol weight: 266.29

Reactions
* ATP + Tyramine + L-Glutamate <=> ADP + Orthophosphate + gamma-Glutamyltyramine (R10902, EC 6.3.4.24)
* [5-(Aminomethyl)furan-3-yl]methyl diphosphate + gamma-Glutamyltyramine <=> (4-{4-[2-(gamma-L-Glutamylamino)ethyl]phenoxymethyl}furan-2-yl)methanamine + Diphosphate (R11040, EC 2.5.1.131)

Pathways
* Methane metabolism (map00680)
* Metabolic pathways (map01100)
* Biosynthesis of cofactors (map01240)

Modules
* Methanofuran biosynthesis (M00935)

Cross-references
* PubChem: 254741389
